# Difeterol hydrochloride (JAN)
KEGG drug D01701

## Properties
* Formula: C25H29NO2. HCl
* Exact mass: 411.1965
* Mol weight: 411.96

## Efficacy
* Antihistaminic

## Targets
* HRH1

## Pathways of the targets
* Neuroactive ligand-receptor interaction (hsa04080)
* Inflammatory mediator regulation of TRP channels (hsa04750)

## Classification
* Risk category of Japanese OTC drugs > Second-class OTC drugs > Inorganic and organic chemicals > Difeterol
* Target-based classification of drugs > G Protein-coupled receptors > Rhodopsin family > Histamine > HRH1

## Comment
* Chemical structure group: DG02077

## Cross-references
* CAS: 31348-66-0
* PubChem: 7848764
* ChEBI: 31482
* LigandBox: D01701
